BIN1 (bridging integrator 1)
Signalling relations curated in SPIKE. Organism: Homo sapiens.

Interacts with: SH3GL2 (IP) [PMID 16713569]; SH3GL3 (IP) [PMID 16713569]; GRB2 [PMID 17474147]; RIN3 (IP) [PMID 12972505]; SNX4 (IP) [PMID 12668730]; RAB14 [PMID 16275660]; DLGAP4 (Y2H) [PMID 16275660]; DNM1 [PMID 16275660]; CUX1 (IP) [PMID 16169070]